Pathway figure: Signaling pathway for zinc prevention of atherosclerosis in monocytes/macrophages and vascular endothelial cells: a proposed hypothesis
Paper: Zinc is an Antioxidant and Anti-Inflammatory Agent: Its Role in Human Health. Ananda S. Prasad. Front Nutr. 2014;1:14. PMC4429650, F3
Text mining of the figure suggests these Homo sapiens genes: TF, CRP, IL16, MT-CO2, VCAM1, ICAM1

Caption: Signaling pathway for zinc prevention of atherosclerosis in monocytes/macrophages and vascular endothelial cells: a proposed hypothesis. Reactive oxygen species (ROS) induced by many stimuli modifies LDL into oxidized LDL (ox-LDL) in macrophages and vascular endothelial cells. ox-LDL or ROS can activate the apoptotic pathway via activation of proapoptotic enzymes and the nuclear transcription factor κB (NF-κB) pathway via NF-κB inducible kinase (NIK) activation, which eventually results in the development and progression of atherosclerosis. Zinc might have an atheroprotective function by the following mechanisms: (1) inhibition of ROS generation via metallothionein (MT), superoxide dismutase (SOD), and NADPH, and (2) down-regulation of atherosclerotic cytokines/molecules such as inflammatory cytokines, adhesion molecules, inducible nitric oxide synthase (iNOS), cyclooxygenase 2 (COX2), fibrinogen, and tissue factor (TF) through inhibition of NF-κB activation by A20-mediating tumor necrosis factor (TNF)-receptor associated factor (TRAF) signaling and peroxisome proliferator-activated receptor a (PPAR-a)-mediating crosstalk signaling. The black arrows indicate up-regulation; arrows with a broken line indicate down-regulation or the inhibitory pathway. IKK, I-κB kinase; IL, interleukin; MCP-1, macrophage chemoattractant protein 1; CRP, C-reactive protein; ICAM-1, intercell adhesion molecule 1; VCAM-1, vascular cell adhesion molecule 1 ().
